LGR4: pathway-derived functional interactions
Reactome functional interaction network. Organism: Homo sapiens.

- LGR4 acts on [catalysis, shared input] RPS27A, UBA52, UBB, UBC.
- LGR4 is acted on by [expression control] EP300.
- LGR4 is functionally linked, without direction, to [same complex, shared input] RNF43, RSPO1, RSPO2, RSPO3, RSPO4, ZNRF3.